# C2c-C5a:C2b+*-*+O5a:C1a+C1a-C1a+C1a
KEGG reaction class RC02159 (atom-type changes at the reaction centre, the different atoms and the matched atoms)

## Substrate-product pairs
* Acetone / trans,trans-Farnesyl diphosphate

## Reactions
* trans,trans-Farnesyl diphosphate + 2 H2O <=> Geosmin + Diphosphate + Acetone (R08543)

## Orthologs
* germacradienol/geosmin synthase [EC:4.2.3.22 4.2.3.75 4.1.99.16] (K10187)
